SEMA4B: pathway-derived functional interactions
Reactome functional interaction network. Organism: Homo sapiens.

- SEMA4B is acted on by [expression control] STAT3.